1-deoxymethyl-3-dehydrosphinganine (cpd40233) in ModelSEED biochemistry

formula C17H36NO, charge 1; SMILES CCCCCCCCCCCCCCCC(=O)C[NH3+]; InChIKey MVSICBRQHSIVQP-UHFFFAOYSA-O

Synonyms: 2-oxoheptadecan-1-aminium

ChEBI 67177

Formed in:
- Glycine + H+ + Palmitoyl-CoA <=> CoA + CO2 + 1-deoxymethyl-3-dehydrosphinganine (rxn50266)
- NADP + 1-deoxymethyl-sphinganine <=> NADPH + H+ + 1-deoxymethyl-3-dehydrosphinganine (rxn50271)